Biosynthetic pathway of anthocyanin under the low temperature condition in seedlings of purple head Chinese cabbage
Low Temperature Promotes Anthocyanin Biosynthesis and Related Gene Expression in the Seedlings of Purple Head Chinese Cabbage (Brassica rapa L.). Qiong He, et al. Genes (Basel). 2020 Jan;11(1):81. PMC7017278, F9

Potential biosynthetic pathway of anthocyanin under the low temperature condition in seedlings of purple head Chinese cabbage. The relative coefficient r with “*” and “**” indicates significant and highly significant correlations between gene expression and total anthocyanin content at the level of 0.05 and 0.01, respectively.
